AQP3 (Homo sapiens): relations recorded in PathBank
Pathway Commons derived these pairs by rule from the database's reactions. Any PMIDs belong to those reactions, and may not test the pair.

AQP3 catalyses a step that follows the step catalysed by BST1; DBH; ENPP1.
AQP3 catalyses a step that precedes the step catalysed by BCHE; CES1; CES2.